Enzyme: PIK3C2A
Organism: Homo sapiens
Modification: phosphorylation
Protein name: Phosphatidylinositol 4-phosphate 3-kinase C2 domain-containing subunit alpha

Substrates and sites (the sources may list a subunit or partner of the modifying enzyme):
1. PRKCI: Thr564 [PhosphoSite]
2. SGK1: Thr256 [PhosphoSite]